EC 3.2.1.14: chitinase (BRENDA) (part 18 of 18)
Reaction: Random hydrolysis of N-acetyl-beta-D-glucosaminide (1->4)-beta-linkages in chitin and chitodextrins

Noh, M.Y.; Muthukrishnan, S.; Kramer, K.J.; Arakane, Y. A chitinase with two catalytic domains is required for organization of the cuticular extracellular matrix of a beetle (2018), PLoS Genet., 14, e1007307 .
Organisms: Tribolium castaneum
Protein: Q0Z942 (red flour beetle)
Substrates and products: carboxymethyl Remazol Brilliant Violet-chitin + H2O -> ?
Function: malfunction (enzyme deficiency results in abnormal adult cuticle); physiological function (the enzyme is required for maintaining the integrity of the cuticle as a compact structure of alternating electron-dense and electron-lucent laminae. The enzyme is required for formation of properly oriented long chitin fibers inside pore canals that are vertically oriented columnar structures, which contribute to the mechanical strength of a lightweight, yet rigid, adult cuticle)
Localisation: plasma membrane
Source tissue: adult; cuticle; epidermis; larva
Subunits: x * 111000, calculated from amino acid sequence and SDS-PAGE
Cloning: expressed in Hi-5 insect cells
Names used: CHT7; endochitinase

Itoh, T.; Hibi, T.; Suzuki, F.; Sugimoto, I.; Fujiwara, A.; Inaka, K.; Tanaka, H.; Ohta, K.; Fujii, Y.; Taketo, A.; Kimoto, H. Crystal structure of chitinase ChiW from Paenibacillus sp. str. FPU-7 reveals a novel type of bacterial cell-surface-expressed multi-modular enzyme machinery (2016), PLoS ONE, 11, e0167310 .
Organisms: Paenibacillus sp. FPU-7
Protein: chiW (K7ZLW6)
Substrates and products: alpha-chitin + H2O -> ?; beta-D-N,N',N''-triacetylchitotriose + H2O -> beta-D-N,N'-diacetylchitobiose + ?; colloidal chitin + H2O -> beta-D-N,N'-diacetylchitobiose + ?; no activity with powdered chitin, chitosan, beta-1,3-glucan, cellulose and xylan
Variants: E691Q/ E1177Q (active site mutant)
Subunits: monomer
pH optimum: 5.5
Crystal structure: catalytic domain, in complex with beta-D-N,N',N''-triacetylchitotriose or beta-D-N,N'-diacetylchitobiose, sitting drop vapor diffusion method, using 0.8-1.3 M (NH4)2HPO4 and 0.1 M sodium citrate buffer, pH 4.5-5.5
Names used: ChiW

Spano, D.; Pospiskova, K.; Safarik, I.; Pisano, M.B.; Pintus, F.; Floris, G.; Medda, R. Chitinase III in Euphorbia characias latex Purification and characterization (2015), Protein Expr. Purif., 116, 152-158 .
Organisms: Euphorbia characias
Protein: U5LKV8
Substrates and products: 4-nitrophenyl N-acetyl-D-glucosaminide + H2O -> 4-nitrophenol + N-acetyl-beta-D-glucosamine; chitobiose + H2O -> ?; chitotriose + H2O -> ?; colloidal chitin + H2O -> N-acetyl-beta-D-glucosamine + chitobiose + chitotriose; N-acetyl-beta-D-glucosamine + H2O -> ?
Metals and ions: Ca2+ (494% activity at 0.5 mM); Mg2+ (416% activity at 5 mM); Cu2+, Mn2+, Ni2+, and Fe2+ do not influence the enzyme activity
KM: 2 mM for 4-nitrophenyl N-acetyl-D-glucosaminide (at pH 5.0 and 40°C)
kcat: 34 s-1 for 4-nitrophenyl N-acetyl-D-glucosaminide (at pH 5.0 and 40°C)
Source tissue: latex
Subunits: x * 36500, SDS-PAGE
pH optimum: 5
Temperature optimum: 50 °C
Temperature range: 37-55 °C (more than 50% activity between 37 and 55°C)
Thermal stability: 40-70 °C (the enzyme remains stable (more than 90% activity) after 10 min at 40-70°C. After 20 min at 40-50°C, the enzyme retains more than 90% activity, while at 60°C the enzyme activity drops to 50%. The enzyme is inactive after 30 min at 70°C)
Purification: magnetic chitin affinity adsorbation and DEAE-cellulose column chromatography
Names used: chitinase III; ELC

Naumann, T.A.; Bakota, E.L.; Price, N.P.J. Recognition of corn defense chitinases by fungal polyglycine hydrolases (2017), Protein Sci., 26, 1214-1223 .
Organisms: Zea mays
Protein: CHIA (P29022)
Natural substrates and products: chitin + H2O -> ?
Substrates and products: polyglycine hydrolases cleave peptide bonds in the polyglycine interdomain linker of the enzyme producing a 24 kDa chitinase protein from the C-terminus and several small, cysteine-rich chitin-binding peptides derived from the N-terminus
Source tissue: seed
Cloning: expressed in Pichia pastoris
Names used: ChitA

Ueda, J.; Kurosawa, N. Characterization of an extracellular thermophilic chitinase from Paenibacillus thermoaerophilus strain TC22-2b isolated from compost (2015), World J. Microbiol. Biotechnol., 31, 135-143 .
Organisms: Paenibacillus thermoaerophilus, Paenibacillus thermoaerophilus TC22-2b
Natural substrates and products: colloidal chitin + H2O -> N,N'-diacetyl-beta-D-chitobiose + N,N',N'''-triacetyl-beta-D-chitotriose + N,N',N'',N'''-tetracetyl-beta-D-chitotetraose [Paenibacillus thermoaerophilus, Paenibacillus thermoaerophilus TC22-2b]
Substrates and products: 4-nitrophenyl N,N'-diacetyl-beta-D-chitobioside + H2O -> 4-nitrophenol + N,N'-diacetyl-beta-D-chitobiose [Paenibacillus thermoaerophilus, Paenibacillus thermoaerophilus TC22-2b]; the enzyme does not hydrolyze N,N'-diacetyl-beta-D-chitobiose [Paenibacillus thermoaerophilus, Paenibacillus thermoaerophilus TC22-2b]; N,N',N'''-triacetyl-beta-D-chitotriose + H2O -> N-acetyl-beta-D-glucosamine + N,N'-diacetyl-beta-D-chitobiose [Paenibacillus thermoaerophilus, Paenibacillus thermoaerophilus TC22-2b]; N,N',N'',N''',N'''',N'''''-hexacetyl-beta-D-chitohexaose + H2O -> N-acetyl-beta-D-glucosamine + N,N'-diacetyl-beta-D-chitobiose [Paenibacillus thermoaerophilus, Paenibacillus thermoaerophilus TC22-2b]; N,N',N'',N''',N'''',N'''''-pentacetyl-beta-D-chitopentaose + H2O -> N-acetyl-beta-D-glucosamine + N,N'-diacetyl-beta-D-chitobiose [Paenibacillus thermoaerophilus]; N,N',N'',N'''-tetracetyl-beta-D-chitotetraose + H2O -> N,N'-diacetyl-beta-D-chitobiose [Paenibacillus thermoaerophilus]
KM: 1.4 mM for 4-nitrophenyl N,N'-diacetyl-beta-D-chitobioside (at pH 7.0 and 60°C) [Paenibacillus thermoaerophilus]
kcat: 9.6 s-1 for 4-nitrophenyl N,N'-diacetyl-beta-D-chitobioside (at pH 7.0 and 60°C) [Paenibacillus thermoaerophilus]
kcat/KM: 6.8 mM-1 s-1 for 4-nitrophenyl N,N'-diacetyl-beta-D-chitobioside (at pH 7.0 and 60°C) [Paenibacillus thermoaerophilus]
Expression: down-regulated (adding D-glucose, lactose, D-mannose, or sucrose to culture medium decreases the amount of the enzyme) [Paenibacillus thermoaerophilus]
Localisation: extracellular [Paenibacillus thermoaerophilus]
Subunits: x * 48000, SDS-PAGE [Paenibacillus thermoaerophilus]
pH optimum: 4 [Paenibacillus thermoaerophilus]
pH range: 4-7 (more than 50% of its maximum activity is observed in the pH range of 4.0-7.0) [Paenibacillus thermoaerophilus]
Temperature optimum: 60 °C [Paenibacillus thermoaerophilus]
Temperature range: 50-70 °C (more than 69% of the maximum activity is observed in the temperature range of 50-70°C. Enzyme activity increases from 30 to 60°C and then declined markedly at temperature of more than 70°C) [Paenibacillus thermoaerophilus]
pH stability: 3-10 (the enzyme retains more than 80% activity after incubation at 30°C for 2 h in the pH range of 4.0-10.0. Residual activity is reduced at an acidic pH, in particular, approximately 60% of its activity is lost at pH 3.0) [Paenibacillus thermoaerophilus]
Thermal stability: 30-80 °C (the enzyme has no activity when incubated at 80°C for 2 h. However, it retains more than 68 % of its initial activity after incubation at 30, 40, and 50°C for 2 h. This enzyme also retains more than 47 % of its initial activity after incubation at 30, 40, and 50°C for 24 h) [Paenibacillus thermoaerophilus]
Purification: ammonium sulfate precipitation, colloidal chitin adsorption, and DEAE Sepharose column chromatography [Paenibacillus thermoaerophilus]

Lv, C.; Gu, T.; Ma, R.; Yao, W.; Huang, Y.; Gu, J.; Zhao, G. Biochemical characterization of a GH19 chitinase from Streptomyces alfalfae and its applications in crystalline chitin conversion and biocontrol (2021), Int. J. Biol. Macromol., 167, 193-201.
Organisms: Streptomyces alfalfae, Streptomyces alfalfae ACCC 40021
Substrates and products: beta-chitin + H2O -> ? [Streptomyces alfalfae, Streptomyces alfalfae ACCC 40021]; chitooligosaccharides + H2O -> ? (degree of polymerization 3-6) [Streptomyces alfalfae, Streptomyces alfalfae ACCC 40021]; colloidal chitin + H2O -> ? [Streptomyces alfalfae, Streptomyces alfalfae ACCC 40021]; glycol chitin + H2O -> ? (best substrate) [Streptomyces alfalfae, Streptomyces alfalfae ACCC 40021]
Metals and ions: CaCl2 (1 mM, 116.67% of initial activity) [Streptomyces alfalfae]; CoCl2 (1 mM, 184.13% of initial activity) [Streptomyces alfalfae]; FeCl2 (1 mM, 125.76% of initial activity) [Streptomyces alfalfae]; FeCl3 (1 mM, 115.43% of initial activity) [Streptomyces alfalfae]; KCl (1 mM, 107.86% of initial activity) [Streptomyces alfalfae]; MgCl2 (1 mM, 110.52% of initial activity) [Streptomyces alfalfae]; ZnCl2 (1 mM, 111.91% of initial activity) [Streptomyces alfalfae]
Activators (+): dithiothreitol (1 mM, 118.81% of initial activity) [Streptomyces alfalfae]; EDTA (1 mM, 103.81% of initial activity) [Streptomyces alfalfae]
Inhibitors (-): AgCl (1 mM, 36.45% of initial activity) [Streptomyces alfalfae]; CuCl2 (1 mM, 70.95% of initial activity) [Streptomyces alfalfae]; HgCl2 (1 mM, no activity) [Streptomyces alfalfae]; MnCl2 (1 mM, 91.67% of initial activity) [Streptomyces alfalfae]; NaCl (1 mM, 89.05% of initial activity) [Streptomyces alfalfae]; NiCl2 (1 mM, 69.04% of initial activity) [Streptomyces alfalfae]
Specific activity: 8.7 µmol/min/mg (substrate beta chitin, pH 8, 45°C) [Streptomyces alfalfae]; 28.4 µmol/min/mg (substrate colloidal chitin, pH 8, 45°C) [Streptomyces alfalfae]; 286.6 µmol/min/mg (substrate glycol chitin, pH 8, 45°C) [Streptomyces alfalfae]
Function: physiological function (the enzyme strongly inhibits the growth of tested pathogenic fungi) [Streptomyces alfalfae]
Subunits: x* 29000, calculated from sequence, x * 33000, SDS-PAGE of recombinant protein [Streptomyces alfalfae]
pH optimum: 8 [Streptomyces alfalfae]
Temperature optimum: 45 °C [Streptomyces alfalfae]
Temperature range: 30-60 °C [Streptomyces alfalfae]
pI: 6.9 (calculated from sequence) [Streptomyces alfalfae]
pH stability: 4-11 [Streptomyces alfalfae]
Thermal stability: 55 °C (2 h, 90% residual activity) [Streptomyces alfalfae]
Cloning: expression in Escherichia coli [Streptomyces alfalfae]
Application: degradation (in combination with N-acetyl hexosaminidase SaHEX, the enzyme yields a conversion rate of 95.2% from chitin powder to N-acetyl-D-glucosamine in 8 h and a product purity of >98.5%) [Streptomyces alfalfae]
Names used: A7J05_RS04860 (locus name) [Streptomyces alfalfae]; ChiB [Streptomyces alfalfae]